CDP-ribitol + 4-O-[(2R)-1-Glycerophospho]-N-acetyl-beta-D-mannosaminyl-(1->4)-N-acetyl-alpha-D-glucosaminyl-diphospho-ditrans,octacis-undecaprenol <=> CMP + Und-PP-GlcNAc-ManNAc-GroP-RboP
KEGG reaction R12864

Equation:
CDP-ribitol + 4-O-[(2R)-1-Glycerophospho]-N-acetyl-beta-D-mannosaminyl-(1->4)-N-acetyl-alpha-D-glucosaminyl-diphospho-ditrans,octacis-undecaprenol <=> CMP + Und-PP-GlcNAc-ManNAc-GroP-RboP

Compounds:
  CMP (C00055, C9H14N3O8P)
  CDP-ribitol (C00789, C14H25N3O15P2)

Pathways:
  Teichoic acid biosynthesis (map00552)

Enzymes:
  teichoic acid ribitol-phosphate primase (EC 2.7.8.46)

Orthologs:
  teichoic acid ribitol-phosphate primase (tarK, K21592)

Comment:
  Same as: R11613
